Pathway figure: Schematic diagram illustrating the proposed signaling pathway involved in Ang II-induced AT1R/IL-6/MMP-9-dependent cell migration
Paper: CO-releasing molecules CORM2 attenuates angiotensin II-induced human aortic smooth muscle cell migration through inhibition of ROS/IL-6 generation and matrix metalloproteinases-9 expression. Ming-Horng Tsai, et al. Redox Biol. 2017 Aug;12:377-388. PMC5349464, F7

Caption: Schematic diagram illustrating the proposed signaling pathway involved in Ang II-induced AT1R/IL-6/MMP-9-dependent cell migration. In HASMCs, Ang II induces MMP-9 expression via the AT1R/NADPH oxidase/ROS/NF-κB/IL-6 pathway. Moreover, CORM-2 can inhibit cell migration via inhibition of the activation of AT1R/NADPH oxidase/ROS/NF-κB/IL-6/IL-6R/MMP-9.
